MNXR186632: reaction in the MetaNetX namespace

Reaction: L-glutamine + Carboxylates = an N(2)-acyl-L-glutamine + H2O
Not balanced or not checked.
Compounds:
- L-glutamine (MNXM37; chebi:58359), C5H10N2O3, charge 0, SMILES NC(=O)CC[C@H]([NH3+])C(=O)[O-]
- Carboxylates (MNXM496984; seedM:cpd26675), CHO2*, charge 0, SMILES [*]C(=O)O[H]
- an N(2)-acyl-L-glutamine (MNXM8913; chebi:87584), C6H8N2O4*, charge -1, SMILES [*]C(=O)N[C@@H](CCC(N)=O)C(=O)[O-]
- H2O (WATER; mnx:WATER), H2O, charge 0, SMILES [H]O[H]

The same reaction in each source database:
- ModelSEED rxn46001: H2O + N-Acyl-L-glutamine = L-Glutamine + Carboxylates
